4-benzhydryloxy-1-(3-(1H-tetrazol-5-yl-)-propyl)piperidine
Mus musculus, Comparative Toxicogenomics Database, MeSH C116322

4-benzhydryloxy-1-(3-(1H-tetrazol-5-yl-)-propyl)piperidine results in decreased expression of mRNA:
- Cdkn1b, Cyp11a1, Fshr, Lhcgr, Star (PMID 21352547)

4-benzhydryloxy-1-(3-(1H-tetrazol-5-yl-)-propyl)piperidine results in increased expression of mRNA:
- Cyp19a1, Hpgds, Ptgs2 (PMID 21352547)

4-benzhydryloxy-1-(3-(1H-tetrazol-5-yl-)-propyl)piperidine results in decreased expression of protein:
- Cyp11a1 (PMID 21352547)

Interactions in context:
- 4-benzhydryloxy-1-(3-(1H-tetrazol-5-yl-)-propyl)piperidine inhibits the reaction [[Selenium co-treated with IL4 protein] results in increased activity of ARG1 protein] (PMID 21775527)
- 4-benzhydryloxy-1-(3-(1H-tetrazol-5-yl-)-propyl)piperidine inhibits the reaction [Sodium Selenite results in increased activity of ARG1 protein] (PMID 21669866)
- [4-benzhydryloxy-1-(3-(1H-tetrazol-5-yl-)-propyl)piperidine co-treated with CGA protein] results in increased expression of CYP11A1 mRNA (PMID 21352547)
- 4-benzhydryloxy-1-(3-(1H-tetrazol-5-yl-)-propyl)piperidine inhibits the reaction [CGA protein results in increased expression of FSHR mRNA] (PMID 21352547)
- 4-benzhydryloxy-1-(3-(1H-tetrazol-5-yl-)-propyl)piperidine inhibits the reaction [CGA protein results in increased expression of LHCGR mRNA] (PMID 21352547)
- 4-benzhydryloxy-1-(3-(1H-tetrazol-5-yl-)-propyl)piperidine inhibits the reaction [CGA protein results in increased expression of STAR mRNA] (PMID 21352547)
- [4-benzhydryloxy-1-(3-(1H-tetrazol-5-yl-)-propyl)piperidine results in increased expression of HPGDS mRNA] which results in decreased abundance of Prostaglandin D2 (PMID 21352547)
- 4-benzhydryloxy-1-(3-(1H-tetrazol-5-yl-)-propyl)piperidine inhibits the reaction [Bupivacaine results in increased expression of ITGAM mRNA] (PMID 19359520)
- 4-benzhydryloxy-1-(3-(1H-tetrazol-5-yl-)-propyl)piperidine inhibits the reaction [Cadmium Chloride results in increased phosphorylation of NFKBIA protein] (PMID 39418721)
- 4-benzhydryloxy-1-(3-(1H-tetrazol-5-yl-)-propyl)piperidine inhibits the reaction [Cadmium Chloride results in increased expression of TLR4 protein] (PMID 39418721)
- 4-benzhydryloxy-1-(3-(1H-tetrazol-5-yl-)-propyl)piperidine inhibits the reaction [Cadmium Chloride results in increased expression of TNF protein] (PMID 39418721)
